# GntR family transcriptional regulator, negative regulator for fad regulon and positive regulator of fabA
KEGG ortholog K03603
Symbol: fadR

## Functional classification
* KEGG Orthology (KO) > Brite Hierarchies > Protein families: genetic information processing > Transcription factors
* Transcription factors > Prokaryotic type > Helix-turn-helix > GntR family

## Genes in model organisms
* Escherichia coli K-12 MG1655: fadR

## Cross-references
* COG: COG2186

## References
* DiRusso CC. Nucleotide sequence of the fadR gene, a multifunctional regulator of fatty acid metabolism in Escherichia coli. Nucleic Acids Res 16:7995-8009 (1988) PMID:2843809
